MNXR206775: reaction in the MetaNetX namespace

Reaction: Wine rhamnogalacturonan II, MW ~ 5-10 kDa, 37% galur, 16% rmn, 3% fuc-L, 11% arab-L, 6% gal, 5% glcur, 4% 2omfuc, 3% 2omxyl, 6% ... (MNXM1560990) [side 1] = Wine rhamnogalacturonan II, MW ~ 5-10 kDa, 37% galur, 16% rmn, 3% fuc-L, 11% arab-L, 6% gal, 5% glcur, 4% 2omfuc, 3% 2omxyl, 6% ... (MNXM1560990) [side 2]
Mass and charge balanced. Transport between compartments.
Compounds:
- Wine rhamnogalacturonan II, MW ~ 5-10 kDa, 37% galur, 16% rmn, 3% fuc-L, 11% arab-L, 6% gal, 5% glcur, 4% 2omfuc, 3% 2omxyl, 6% ... (MNXM1560990; vmhM:rhamnogalurII), C12H12O13*6, charge 0, SMILES [*]O[C@H]1O[C@H](C(=O)O)[C@H](O[C@H]2O[C@H](C(=O)O)[C@H](O[*])[C@H](O[*])[C@H]2O[*])[C@H](O[*])[C@H]1O[*]

The same reaction in each source database:
- VMH RHAMNOGALURIItex: Wine rhamnogalacturonan II, MW ~ 5-10 kDa, 37% galur, 16% rmn, 3% fuc-L, 11% arab-L, 6% gal, 5% glcur, 4% 2omfuc, 3% 2omxyl, 6% ...  [extracellular] => Wine rhamnogalacturonan II, MW ~ 5-10 kDa, 37% galur, 16% rmn, 3% fuc-L, 11% arab-L, 6% gal, 5% glcur, 4% 2omfuc, 3% 2omxyl, 6% ...  [periplasm]
